Ortholog: fructoselysine/glucoselysine PTS system EIIA component
KEGG ortholog K19506
Symbol: gfrA
EC: 2.7.1.-

[Pathways]
- Phosphotransferase system (PTS) (map02060)

[Functional classification]
- KEGG Orthology (KO) > Brite Hierarchies > Protein families: signaling and cellular processes > Transporters
- Transporters > Phosphotransferase system (PTS) > Enzyme II > Fructoselysine/glucoselysine-specific II component

[Cross-references]
- COG: COG2893
- GO: 0008982
- TC: 4.A.6.1.19

[References]
- Miller KA et al. A Mannose Family Phosphotransferase System Permease and Associated Enzymes Are Required for Utilization of Fructoselysine and Glucoselysine in Salmonella enterica Serovar Typhimurium. J Bacteriol 197:2831-9 (2015) doi:10.1128/JB.00339-15
